EC 1.14.16.1: phenylalanine 4-monooxygenase (BRENDA) (part 4 of 12)

Metals and ions:
- enzyme does not contain iron; Chromobacterium violaceum [Pember 1987]
- Ca2+ (substoichiometric amounts after removal of copper with dithiothreitol); Chromobacterium violaceum [Chen 1998]
- Cl- (bound by residue S391); Homo sapiens [Kim 2006]
- Co2+ (can substitute for Fe2+, but is less efficient at higher temperature, determination of binding affinity); Chromobacterium violaceum [Loaiza 2008]
- copper (1 mol of Cu2+ per mol of enzyme); Chromobacterium violaceum [Pember 1987, Pember 1986]
- copper (copper does not support enzyme activity and can be removed by dithiothreitol); Chromobacterium violaceum [Chen 1998]
- copper (electron paramagnetic resonance spectroscopy indicates a type II copper-containing enzyme); Chromobacterium violaceum [Pember 1986]
- copper (less than 0.01 copper atoms per 50000 Da subunit); Bos taurus [Doskeland 1987]
- Fe2+ (0.1 mM added as ferrous ammonium sulfate, 40-70% activation depending on assay conditions); Colwellia psychrerythraea 34H [Leiros 2007]
- Fe2+ (PheH is a non-heme iron monooxygenase); Chromobacterium violaceum [Panay 2008]
- Fe2+ (active site bound, a non-heme iron); Homo sapiens, Rattus norvegicus, Chromobacterium violaceum [Teigen 2005]
- Fe2+ (bound in the active site, structure overview); Homo sapiens [Zurflueh 2008]
- Fe2+ (contains one Fe2+ per monomer); Rattus norvegicus, Homo sapiens [Steventon 2009a]
- Fe2+ (incubation of apo-PAH with 0.5 mM Fe2+ and removal of free Fe2+ provides a holoenzyme which retains almost stoichiometric amounts of Fe2+ bound (0.88 mol Fe2+/mol monomer)); Chloroflexus aurantiacus [Pey 2009]
- Fe2+ (native metal cofactor, determination of binding affinity, binding structure, overview); Chromobacterium violaceum [Loaiza 2008]
- Fe2+ (nonheme iron is bound on one face by residues His285, His290, and Glu330 forming a a 2-His-1-carboxylate facial triad, the three ligands differ in their sensitivity to mutagenesis, structure, overview); Rattus norvegicus [Li 2008]
- Fe2+ (required); Rattus norvegicus [Pavon 2006]
- Fe2+ (required for activity); Chromobacterium violaceum [Kino 2009]
- Iron; Homo sapiens, Rattus norvegicus, Chromobacterium violaceum [Erlandsen 2002, Goreish 2004, Volner 2003, Miranda 2005]
- Iron (0.6 mol of iron per mol of 51000 Da subunit); Rattus norvegicus [Nakata 1980]
- Iron (1 iron atom per subunit, fully active enzyme has non-heme high-spin ferric iron coordinated at the active site); Rattus norvegicus [Martinez 1992]
- Iron (1.5-3.0 iron atoms per 50000 Da subunit); Bos taurus [Doskeland 1987]
- Iron (conformation and distances to the catalytic iron of both L-phenylalanine and the cofactor analog L-erythro-7,8-dihydrobiopterin simultaneously bound to the recombinant enzyme estimated by 1H-NMR); Homo sapiens [Teigen 1999]
- Iron (contains iron); Homo sapiens [Carluccio 2013]
- Iron (contains non-heme iron); Homo sapiens [Chadha 2015]
- Iron (copper depleted enzyme can be reconstituted with approx. 1 molecule of iron per enzyme molecule, iron reconstituted enzyme hydroxylates phenylalanine); Chromobacterium violaceum [Chen 1998]
- Iron (electron paramagnetic resonance spectrum); Rattus norvegicus, Bos taurus [Martinez 1991, Bloom 1986]
- Iron (enzyme is active only in the presence of Fe2+); Chromobacterium violaceum [Erlandsen 2002]
- Iron (iron can be removed by treatment with o-phenanthroline, reconstitution of apoenzyme with iron restores 90% of the initial activity); Rattus norvegicus [Bloom 1986]
- Iron (iron-protein); Rattus norvegicus, Bos taurus [Kaufman 1987b, Doskeland 1987, Nakata 1980, Martinez 1991, Bloom 1986]
- Iron (kinetic data suggest, that enzyme's iron is solvent-accessible and resides in a hydrophobic pocket of the enzyme); Rattus norvegicus [Shiman 1994a]
- Iron (maximal 1 iron per subunit, hepatic and recombinant enzyme); Rattus norvegicus [Kappock 1995]
- Iron (non-heme iron); Pseudomonas aeruginosa [Ekstrom 2003]
- Iron (non-heme iron, required, effects of cofactor and substrate on the iron environment, the abilities of nitric oxide to behave as an oxygen mimic and a spectroscopic probe of ferrous iron are used to investigate the geometric and electronic effects of cofactor and substrate binding to cPAH by electron paramagnetic resonance (EPR) and UV-Vis spectroscopies, overview); Chromobacterium violaceum [Han 2006]
- Iron (one-dimensional 1H-NMR spectroscopy of iron); Rattus norvegicus, Bos taurus [Martinez 1991]
- Zn2+ (can substitute for Fe2+, but is less efficient at higher temperature, determination of binding affinity); Chromobacterium violaceum [Loaiza 2008]
- Zn2+ (substoichiometric amounts after removal of copper with dithiothreitol); Chromobacterium violaceum [Chen 1998]

Activators (+):
- activity of recombinant enzyme is activated 1.5fold by exposure to pH 8.5-9.0; Homo sapiens [Knappskog 1997]
- enzyme activity is not stimulated by phosphorylation; Homo sapiens [Abita 1987]
- non activated enzyme has much greater activity with 6-methyltetrahydropterin and dimethyltetrahydropterin than with tetrahydrobiopterin; Rattus norvegicus [Kaufman 1987a]
- not significantly activated by L-valine, L-alanine, and L-serine; Rattus norvegicus [Zhang 2015]
- relatively low activity with tetrahydrobiopterin can be selectively increased by limited proteolysis; Homo sapiens, Rattus norvegicus [Kaufman 1987a, Abita 1987, Abita 1984]
- relatively low activity with tetrahydrobiopterin can be selectively increased by phosphorylation; Rattus norvegicus [Kaufman 1987a]
- the enzyme is not affected in any direction by preincubation with the substrate L-phenylalanine; Legionella pneumophila [Flydal 2012]
- (S)-2-amino-3-phenyl-1-propanol (6.5fold activation at 10 mM); Rattus norvegicus [Zhang 2015]
- 3-Phenylpropionate (1.8fold activation at 50 mM); Rattus norvegicus [Zhang 2015]
- 4-hydroxyphenylacetic acid (0.4 mM, approx. 30% activation); Pseudomonas sp. [Letendre 1975]
- alpha-chymotrypsin (limited proteolysis of purified liver enzyme, 20-30fold increase in activity, cofactor tetrahydrobiopterin); Rattus norvegicus [Abita 1984]
- cAMP-dependent protein kinase; Homo sapiens, Rattus norvegicus [Kaufman 1987a, Abita 1987, Kowlessur 1996]
- cAMP-dependent protein kinase (1.5fold stimulation of recombinant enzyme); Homo sapiens [Kowlessur 1996]
- cAMP-dependent protein kinase (1.6fold increase in activity, cofactor tetrahydrobiopterin); Homo sapiens [Doeskeland 1996]
- cAMP-dependent protein kinase (2-4fold increase in activity in the presence of tetrahydrobiopterin); Rattus norvegicus [Kaufman 1987a]
- D-phenylalanine (7.1fold activation at 10 mM); Rattus norvegicus [Zhang 2015]
- dithiothreitol; Chromobacterium violaceum [Pember 1987]
- dithiothreitol (in the absence of dithiothreitol the activity of recently purified PheH is 50% of that achieved when dithiothreitol is present); Chromobacterium violaceum [Panay 2008]
- glycerol (does no affect the wild-type enzyme activity at 1-5%, but increases the activity of the mutant enzymes about 1-3fold, overview); Homo sapiens [Nascimento 2008]
- H2O2 (2 mM, up to 4fold increase in activity, mixed activation mechanism, oxidation of Trp120 to 5-hydroxy-Trp120); Homo sapiens [Schallreuter 2004]
- L-4-aminophenylalanine (3.2fold activation at 10 mM); Rattus norvegicus [Zhang 2015]
- L-isoleucine (1.5fold activation at 50 mM); Rattus norvegicus [Zhang 2015]
- L-leucine (2.2fold activation at 50 mM); Rattus norvegicus [Zhang 2015]
- L-methionine (5.8fold activation at 50 mM); Rattus norvegicus [Zhang 2015]
- L-norleucine (6.6fold activation at 50 mM); Rattus norvegicus [Zhang 2015]
- L-phenylalanine; Homo sapiens, Rattus norvegicus [Stojiljkovic 2009, Roberts 2014, Meisburger 2016, Zhang 2016, Patel 2016]
- L-phenylalanine (6fold activation at 1 mM); Rattus norvegicus [Zhang 2015]
- L-phenylalanine (hepatic phenylalanine hydroxylase variably increases with in response to L-phenylalanine or a 10% dietary supplement of indispensable amino acids including L-phenylalanine but does not increase in response to indispensable amino acids lacking L-phenylalanine when the amino acids are added to a diet that is marginally adequate in L-phenylalanine); Gallus gallus [Lartey 2009]
- L-phenylalanine (preincubation with L-phenylalanine exhibits 1.3fold stimulatory effect on kcat); Dictyostelium discoideum [Kim 2012]
- liver lysosomal proteases (limited proteolysis of liver enzyme); Rattus norvegicus [Abita 1984]
- lysolecithin; Rattus norvegicus, Homo sapiens [Kaufman 1987b, Shiman 1987, Abita 1987, Abita 1984, Kowlessur 1996]
- lysolecithin (1 mM, approx. 7.5fold stimulation of phosphorylated recombinant wild-type enzyme, S16E and S16D mutant enzymes, approx. 24fold stimulation of non-phosphorylated recombinant wild-type enzyme, S16A, S16Q, S16N and S16K mutant enzymes); Rattus norvegicus [Kowlessur 1995]
- lysolecithin (2fold activation of recombinant enzyme, cofactor tetrahydrobiopterin); Homo sapiens [Kowlessur 1996]
- N-ethylmaleimide (activation by alkylation of sulfhydryl groups); Rattus norvegicus [Kaufman 1987a]
- phenylalanine; Rattus norvegicus [Kowlessur 1996, Bjorgo 2001]
- phenylalanine (after activation with phenylalanine the dimer/tetramer equilibrium is shifted towards the tetrameric form); Homo sapiens [Bjorgo 2001]
- phenylalanine (approx. 4.5fold increase in activity of non-phosphorylated and phosphorylated enzyme, cofactor tetrahydrobiopterin); Homo sapiens [Doeskeland 1996]
- phenylalanine (binds to activation site distinct from catalytic site with a stoichiometry of 1/enzyme subunit, binding induces a conformation change converting the enzyme tetramer from an inactive to an active form, activation site binds phenylalanine in a cooperative manner, regulation of activation); Rattus norvegicus [Shiman 1994b]
- phenylalanine (homotropic allosteric activator of both hepatic and recombinant enzymes); Rattus norvegicus [Kappock 1995]
- phenylalanine (major regulator of liver enzyme, binds at an effector site converting the inactive to an active enzyme); Rattus norvegicus [Shiman 1987]
- phenylalanine (recombinant enzyme, 2fold increase in activity, cofactor tetrahydrobiopterin); Homo sapiens [Kowlessur 1996]
- phenylalanine (wild-type tetramer reveals a kinetic positive coorperativity of L-phenylalanine binding leading to a 5-6fold activation of wild-type tetramer, dimeric form shows a hyperbolic rate vs. substrate concentration, 1.6fold activation by phenylalanine, tetrameric T427P mutant enzyme shows no cooperativity, dimeric forms of wild-type and T427P mutant have similar kinetic properties); Homo sapiens [Bjorgo 2001]
- Phospholipids (activate); Homo sapiens, Rattus norvegicus [Kaufman 1987a, Kaufman 1987b, Shiman 1987, Abita 1987, Abita 1984]
- Phospholipids (increase in activity in the presence of tetrahydrobiopterin but not in the presence of synthetic pterin cofactors); Rattus norvegicus [Abita 1984]
- tetrahydrobiopterin (excessive dosages of BH4 inhibit PAH under normal phenylalanine conditions in vivo and activate PAH under conditions of high phenylalanine, overview); Homo sapiens [Okano 2007]
- Trypsin (limited proteolysis of purified liver enzyme); Rattus norvegicus [Abita 1984]

Inhibitors (-):
- not inhibited by EDTA; Rattus norvegicus [Kaufman 1987b]
- not inhibited by bathocuproine; Bos taurus [Doskeland 1987]
- not inhibited by the nitric oxide synthase inhibitors N(G)-monomethyl-D-arginine, 7-nitroindazole, L-thiocitrulline, N(G)-monomethyl-L-arginine, (S)-methy-L-thiocitrulline, and L-N5-(1-iminoethyl)ornithine; PH8, the large aromatic amino acid hydroxylase monoclonal antibody, inhibits the production of both L-tyrosine and S-carboxymethyl-L-cysteine S-oxide to 99.0% and 99.3% at 0.2 mg/ml concentration; Homo sapiens [Boonyapiwat 2008]
- the treatment with EDTA leads to the fully reversible release of iron from the active site without irreversibly inactivating the enzyme; Chloroflexus aurantiacus [Pey 2009]
- (6R)-L-erythro-tetrahydrobiopterin (inhibits phenylalanine and lysolecithin activation); Rattus norvegicus [Shiman 1987]
- (6R)-L-erythro-tetrahydrobiopterin (modulator that inhibits activation); Rattus norvegicus [Shiman 1994b]
- (7R)-5,6,7,8-tetrahydrobiopterin; Homo sapiens [Kowlessur 1996]
- (7R)-5,6,7,8-tetrahydropterin (0.001 mM, 50% inhibition at 0.5 mM phenylalanine, 0.004 mM, 50% inhibition at 0.1 mM phenylalanine, recombinant enzyme); Homo sapiens [Kowlessur 1996]
- (7R)-tetrahydrobiopterin slight inhibition, synthetic pathway, overview, conformational structure by NMR; Homo sapiens [Pey 2006]
- (7S)-tetrahydrobiopterin strong, competitive inhibition, synthetic pathway, overview, conformational structure by NMR; Homo sapiens [Pey 2006]
- 2,2'-dipyridine; Rattus norvegicus [Kaufman 1987b]
- 2,2'-dipyridyl (99.0% inhibition at 1.0 mM using L-phenylalanine as substrate, 99.0% inhibition at 1.0 mM using S-carboxymethyl-L-cysteine as substrate); Homo sapiens [Boonyapiwat 2008]
- 2,3-dihydroxynaphthalene (binds to Fe3+ on enzyme that is oxidized during catalysis); Rattus norvegicus [Shiman 1994a]
- 2-mercaptoethanol (2 mM, 80% inhibition); Rattus norvegicus [Martinez 1992]
- 3,4-dihydroxyphenylpropane (0.0016 mM, 50% inhibition); Rattus norvegicus [Koizumi 1984]
- 3,4-Dihydroxyphenylpropionic acid (0.24 mM, 50% inhibition); Rattus norvegicus [Koizumi 1984]
- 3,4-Dihydroxystyrene (0.0005-0.005 mM, 50% inhibition, noncompetitive vs. 6,7-dimethyltetrahydropterin and L-phenylalanine); Rattus norvegicus [Koizumi 1984]
- 3-iodotyrosine (3.0% inhibition at 1.0 mM using L-phenylalanine as substrate, 5.2% inhibition at 1.0 mM using S-carboxymethyl-L-cysteine as substrate); Homo sapiens [Boonyapiwat 2008]
- 4-chloromercuribenzoate (1 mM, complete inhibition after 10 min); Homo sapiens [Woo 1974]
- 4-Chlorophenylalanine (competitive vs. phenylalanine); Homo sapiens [Woo 1974]
- 4-Chlorophenylalanine (recombinant enzyme, 3 mM, almost complete inhibition); Homo sapiens [Ledley 1987]
- 4-Chlorophenylalanine (specific PAH inhibitor, 97.2% inhibition at 1.0 mM using L-phenylalanine as substrate, 99.2% inhibition at 1.0 mM using S-carboxymethyl-L-cysteine as substrate); Homo sapiens [Boonyapiwat 2008]
- 4-Fluorophenylalanine (above 1 mM); Homo sapiens [Woo 1974]
- 4-hydroxyphenylpyruvic acid (above 0.4 mM iron, activation below); Pseudomonas sp. [Letendre 1975]
- 5,6-dimethyl-3-(4-methyl-2-pyridinyl)-2-thioxo-2,3-dihydrothieno[2,3-d]pyrimidin-4(1H)-one (weak competitive inhibitor); Homo sapiens [Hayakawa 2017]
- 6-Fluorotryptophan (2.5% inhibition at 1.0 mM using L-phenylalanine as substrate, 4.5% inhibition at 1.0 mM using S-carboxymethyl-L-cysteine as substrate); Homo sapiens [Boonyapiwat 2008]
- 7(S)-tetrahydrobiopterin; Homo sapiens [Pey 2006]
- 8-hydroxyquinoline; Rattus norvegicus [Kaufman 1987b]
- Acetohydroxamate (competitive vs. tetrahydrobiopterin, most probably due to chelation of enzyme's iron); Rattus norvegicus [Shiman 1994a]
- ascorbate (2 mM, 78% inhibition); Rattus norvegicus [Martinez 1992]
- Bathocuproine; Chromobacterium violaceum [Pember 1987]
- bathophenanthroline (competitive vs. 6-methyl-5,6,7,8-tetrahydropterin and tetrahydrobiopterin, most probably due to chelation of enzyme's iron); Rattus norvegicus [Shiman 1994a]
- bathophenanthroline disulfonate (0.025 mM, 50% inhibition); Bos taurus [Doskeland 1987]
- benzohydroxamate (competitive vs. tetrahydrobiopterin, most probably due to chelation of enzyme's iron); Rattus norvegicus [Shiman 1994a]
- catechol; Rattus norvegicus [Kaufman 1987b, Shiman 1987]
- catechol (0.033 mM, 50% inhibition); Rattus norvegicus [Koizumi 1984]
- citrate; Chromobacterium violaceum [Pember 1987]
- Co2+ (replaced Fe2+ at the active site); Chromobacterium violaceum [Zoidakis 2005]
- copper-chelating agents; Homo sapiens [Woo 1974]
- D,L-DOPA (0.1 mM, approx. 60% inhibition); Pseudomonas sp. [Letendre 1975]
- D,L-m-tyrosine (0.4 mM, approx. 80% inhibition); Pseudomonas sp. [Letendre 1975]
- deaza-6-methyltetrahydropterin (competitive vs. 6-methyltetrahydropterin); Rattus norvegicus [Shiman 1994b]
- deferoxamine (5 mM, 1% residual activity); Rattus norvegicus [Goreish 2004]
- diethyldithiocarbamate; Rattus norvegicus, Chromobacterium violaceum [Kaufman 1987b, Pember 1987]
- diethyldithiocarbamate (1 mM, 58% inhibition); Homo sapiens [Woo 1974]
- dithiothreitol; Bos taurus, Rattus norvegicus [Martinez 1991]
- dithiothreitol (2 mM, 94% inhibition, dithiothreitol induces the dissociation of iron from the enzyme, catalase and phenylalanine partially protect from inhibition); Rattus norvegicus [Martinez 1992]
- DL-alpha-tocopherol (strong inhibition); Homo sapiens [Woo 1974]
- Dopa; Rattus norvegicus [Kaufman 1987b]
- dopamine; Rattus norvegicus, Chromobacterium violaceum [Kaufman 1987b, Pember 1987]
- dopamine (0.025 mM, 50% inhibition); Rattus norvegicus [Koizumi 1984]
- dopamine (0.5 mM, approx. 40% inhibition); Pseudomonas sp. [Letendre 1975]
- EDTA; Chromobacterium violaceum [Pember 1987]
- EDTA (in the absence of added iron in the assay, the EDTA-treated PheH exhibits 3.5% of the L-phenylalanine hydroxylation activity of the metal-containing enzyme); Chromobacterium violaceum [Panay 2008]
- epinephrine; Rattus norvegicus [Bloom 1986]
- glycerol; Rattus norvegicus [Shiman 1987]
- H2O2 (inactivates the reduced form of the enzyme); Rattus norvegicus [Shiman 1987]
- halogenated phenylalanine (moderate); Rattus norvegicus [Kaufman 1987b]
- Iron-chelating agents; Homo sapiens [Woo 1974]
- L-3,4-dihydroxyphenylalanine; Pseudomonas sp. [Letendre 1975]
- L-cysteine (2 mM, 42% inhibition); Rattus norvegicus [Martinez 1992]
- L-Dopa (0.3 mM, approx. 40% inhibition); Pseudomonas sp. [Letendre 1975]
- L-methionine (5 mM, 55% residual activity with substrate L-phenylalanine); Rattus norvegicus [Goreish 2004]
- L-methionine (competitive inhibitor of the C-oxidation of L-phenylalanine); Homo sapiens, Rattus norvegicus [Patel 2008]
- L-phenylalanine (competitive); Rattus norvegicus [Goreish 2004]
- L-phenylalanine (competitive inhibition of the S-oxidation of S-carboxymethyl-L-cysteine, 92.8% inhibition at 1.0 mM using S-carboxymethyl-L-cysteine as substrate); Homo sapiens [Boonyapiwat 2008]
- L-tryptophan; Pseudomonas sp. [Letendre 1975]
- norepinephrine; Rattus norvegicus [Kaufman 1987b]
- o-phenanthroline; Rattus norvegicus, Chromobacterium violaceum [Kaufman 1987b, Pember 1987]
- o-phenanthroline (1 mM, removes Fe2+ from the reduced enzyme); Rattus norvegicus [Shiman 1994a]
- panobinostat (competitive inhibition); Rattus norvegicus [Becher 2016]
- phenylalanine; Pseudomonas sp. [Letendre 1975]
- phosphate; Chromobacterium violaceum [Pember 1987]
- S-carboxy-methyl-L-cysteine (competitive inhibitor of the C-oxidation of L-phenylalanine); Homo sapiens, Rattus norvegicus [Patel 2008]
- S-carboxymethyl-L-cysteine (competitive inhibitor of the aromatic C-oxidation of L-phenylalanine, 25.2% inhibition at 5.0 mM using L-phenylalanine as substrate); Homo sapiens [Boonyapiwat 2008]
- S-carboxymethyl-L-cysteine (competitive to L-phenylalanine, 5 mM, 74% residual activity with substrate L-phenylalanine); Rattus norvegicus [Goreish 2004]
- S-methyl-ergothionine (competitive inhibitor of the C-oxidation of L-phenylalanine); Homo sapiens, Rattus norvegicus [Patel 2008]
- S-methyl-L-cysteine (6 mM, 55% inhibition); Rattus norvegicus [Kaufman 1987b]
- S-methyl-L-cysteine (competitive inhibitor of the C-oxidation of L-phenylalanine); Homo sapiens, Rattus norvegicus [Patel 2008]
- S-methyl-L-cysteine (competitive to L-phenylalanine, 5 mM, 89% residual activity with substrate L-phenylalanine); Rattus norvegicus [Goreish 2004]
- tetrahydrobiopterin (excessive dosages of BH4 inhibit PAH under normal phenylalanine conditions in vivo and activate PAH under conditions of high phenylalanine, overview); Homo sapiens [Okano 2007]
- Thiol-binding reagents; Homo sapiens [Woo 1974]
- Tris; Rattus norvegicus, Bos taurus [Shiman 1987, Martinez 1991]
- tryptophan (recombinant enzyme, 3 mM, approx. 75% inhibition); Homo sapiens [Ledley 1987]
- Tween 80; Rattus norvegicus [Shiman 1987]
- tyrosine; Pseudomonas sp. [Letendre 1975]
- tyrosine (recombinant enzyme, 3 mM, approx. 50% inhibition); Homo sapiens [Ledley 1987]

References:
[Kaufman 1987a] Kaufman, S. Aromatic amino acid hydroxylases (1987), The Enzymes, 3rd Ed. (Boyer, P. D. , ed. ), 18, 217-282.
[Koizumi 1984] Koizumi, S.; Matsushima, Y.; Nagatsu, T.; Linuma, H.; Takeuchi, T.; Umezawa, H. 3,4-Dihydroxystyrene, a novel microbial inhibitor for phenylalanine hydroxylase and other pteridine-dependent monooxygenases (1984), Biochim. Biophys. Acta, 789, 111-118.
[Kaufman 1987b] Kaufman, S. Phenylalanine 4-monooxygenase from rat liver (1987), Methods Enzymol., 142, 3-17.
[Shiman 1987] Shiman, R. Purification and assay of rat liver phenylalanine 4-monooxygenase (1987), Methods Enzymol., 142, 17-27.
[Abita 1987] Abita, J.P.; Blandin-Savoja, F.; Rey, F. Phenylalanine 4-monooxygenase from human liver (1987), Methods Enzymol., 142, 27-35.
[Doskeland 1987] Doskeland, A.P.; Doskeland, S.O.; Flatmark, T. Phenylalanine 4-monooxygenase from bovine liver (1987), Methods Enzymol., 142, 35-44.
[Pember 1987] Pember, S.O.; Villafranca, J.J.; Benkovic, S.J. Chromobacterium violaceum phenylalanine 4-monooxygenase (1987), Methods Enzymol., 142, 50-56.
[Nakata 1980] Nakata, H.; Fujisawa, H. Purification and characterization of phenylalanine 4-monooxygenase from rat liver (1980), Biochim. Biophys. Acta, 614, 313-327.
[Martinez 1991] Martinez, A.; Andersson, K.K.; Haavik, J.; Flatmark, T. EPR and 1H-NMR spectroscopic studies on the paramagnetic iron at the active site of phenylalanine hydroxylase and its interaction with substrates and inhibitors (1991), Eur. J. Biochem., 198, 675-682.
[Martinez 1992] Martinez, A.; Olafsdottir, S.; Haavik, J.; Flatmark, T. Inactivation of purified phenylalanine hydroxylase by dithiothreitol (1992), Biochem. Biophys. Res. Commun., 182, 92-98.
[Ledley 1987] Ledley, F.D.; Grenett, H.E.; Woo, S.L.C. Biochemical characterization of recombinant human phenylalanine hydroxylase produced in Escherichia coli (1987), J. Biol. Chem., 262, 2228-2233.
[Bloom 1986] Bloom, L.M.; Benkovic, S.J.; Gaffney, B.J. Characterization of phenylalanine hydroxylase (1986), Biochemistry, 25, 4204-4210.
[Pember 1986] Pember, S.O.; Villafranca, J.J.; Benkovic, S.J. Phenylalanine hydroxylase from Chromobacterium violaceum is a copper-containing monooxygenase. Kinetics of the reductive activation of the enzyme (1986), Biochemistry, 25, 6611-6619.
[Abita 1984] Abita, J.P.; Parniak, M.; Kaufman, S. The activation of rat liver phenylalanine hydroxylase by limited proteolysis, lysolecithin, and tocopherol phosphate. Changes in conformation and catalytic properties (1984), J. Biol. Chem., 259, 14560-14566.
[Letendre 1975] Letendre, C.H.; Dickens, G.; Guroff, G. Phenylalanine hydroxylase from Pseudomonas sp. (ATCC 11299a). Purification, molecular weight, and influence of tyrosine metabolites on activation and hydroxylation (1975), J. Biol. Chem., 250, 6672-6678.
[Woo 1974] Woo, S.L.C.; Gillam, S.S.; Woolf, L.I. The isolation and properties of phenylalanine hydroxylase from human liver (1974), Biochem. J., 139, 741-749.
[Shiman 1994a] Shiman, R.; Gray, D.W.; Hill, M.A. Regulation of rat liver phenylalanine hydroxylase. I. Kinetic properties of the enzyme's iron and enzyme reduction site (1994), J. Biol. Chem., 269, 24637-24646.
[Shiman 1994b] Shiman, R.; Xia, T.; Hill, M.A.; Gray, D.W. Regulation of rat liver phenylalanine hydroxylase. II. Substrate binding and the role of activation in the control of enzymic activity (1994), J. Biol. Chem., 269, 24647-24656.
[Kowlessur 1995] Kowlessur, D.; Yang, X.J.; Kaufman, S. Further studies of the role of Ser-16 in the regulation of the activity of phenylalanine hydroxylase (1995), Proc. Natl. Acad. Sci. USA, 92, 4743-4747.
[Kappock 1995] Kappock, T.J.; Harkins, P.C.; Friedenberg, S.; Caradonna, J.P. Spectroscopic and kinetic properties of unphosphorylated rat hepatic phenylalanine hydroxylase expressed in Escherichia coli. Comparison of resting and activated states (1995), J. Biol. Chem., 270, 30532-30544.
[Doeskeland 1996] Doeskeland, A.P.; Martinez, A.; Knappskog, P.M.; Flatmark, T. Phosphorylation of recombinant human phenylalanine hydroxylase: effect on catalytic activity, substrate activation and protection against non-specific cleavage of the fusion protein by restriction protease (1996), Biochem. J., 313, 409-414.
[Kowlessur 1996] Kowlessur, D.; Citron, B.A.; Kaufman, S. Recombinant human phenylalanine hydroxylase: novel regulatory and structural properties (1996), Arch. Biochem. Biophys., 333, 85-95.
[Knappskog 1997] Knappskog, P.M.; Martinez, A. Effect of mutations at Cys237 on the activation state and activity of human phenylalanine hydroxylase (1997), FEBS Lett., 409, 7-11.
[Chen 1998] Chen, D.; Frey, P.A. Phenylalanine hydroxylase from Chromobacterium violaceum. Uncoupled oxidation of tetrahydropterin and the role of iron in hydroxylation (1998), J. Biol. Chem., 273, 25594-25601.
[Teigen 1999] Teigen, K.; Froystein, N.A.; Martinez, A. The structural basis of the recognition of phenylalanine and pterin cofactors by phenylalanine hydroxylase: implications for the catalytic mechanism (1999), J. Mol. Biol., 294, 807-823.
[Bjorgo 2001] Bjorgo, E.; De Carvalho, R.M.N.; Flatmark, T. A comparison of kinetic and regulatory properties of the tetrameric and dimeric forms of wild-type and Thr427->Pro mutant human phenylalanine hydroxylase. Contribution of the flexible hinge region Asp425-Gln429 to the tetramerization and cooperative substrate binding (2001), Eur. J. Biochem., 268, 997-1005.
[Erlandsen 2002] Erlandsen, H.; Kim, J.Y.; Patch, M.G.; Han, A.; Volner, A.; Abu-Omar, M.M.; Stevens, R.C. Structural comparison of bacterial and human iron-dependent phenylalanine hydroxylases: similar fold, different stability and reaction rates (2002), J. Mol. Biol., 320, 645-661.
[Ekstrom 2003] Ekstrom, F.; Stier, G.; Eaton, J.T.; Sauer, U.H. Crystallization and X-ray analysis of a bacterial non-haem iron-containing phenylalanine hydroxylase from the Gram-negative opportunistic pathogen Pseudomonas aeruginosa (2003), Acta Crystallogr. Sect. D, 59, 1310-1312.
[Schallreuter 2004] Schallreuter, K.U.; Wazir, U.; Kothari, S.; Gibbons, N.C.; Moore, J.; Wood, J.M. Human phenylalanine hydroxylase is activated by H2O2: a novel mechanism for increasing the L-tyrosine supply for melanogenesis in melanocytes (2004), Biochem. Biophys. Res. Commun., 322, 88-92.
[Goreish 2004] Goreish, A.H.; Bednar, S.; Jones, H.; Mitchell, S.C.; Steventon, G.B. Phenylalanine 4-monooxygenase and the S-oxidation of S-carboxymethyl-L-cysteine (2004), Drug Metabol. Drug Interact., 20, 159-174.
[Volner 2003] Volner, A.; Zoidakis, J.; Abu-Omar, M.M. Order of substrate binding in bacterial phenylalanine hydroxylase and its mechanistic implication for pterin-dependent oxygenases (2003), J. Biol. Inorg. Chem., 8, 121-128.
[Miranda 2005] Miranda, F.F.; Kolberg, M.; Andersson, K.K.; Geraldes, C.F.; Martinez, A. The active site residue tyrosine 325 influences iron binding and coupling efficiency in human phenylalanine hydroxylase (2005), J. Inorg. Biochem., 99, 1320-1328.
[Zoidakis 2005] Zoidakis, J.; Loaiza, A.; Vu, K.; Abu-Omar, M.M. Effect of temperature, pH, and metals on the stability and activity of phenylalanine hydroxylase from Chromobacterium violaceum (2005), J. Inorg. Biochem., 99, 771-775.
[Pavon 2006] Pavon, J.A.; Fitzpatrick, P.F. Insights into the catalytic mechanisms of phenylalanine and tryptophan hydroxylase from kinetic isotope effects on aromatic hydroxylation (2006), Biochemistry, 45, 11030-11037.
[Kim 2006] Kim, S.W.; Jung, J.; Oh, H.J.; Kim, J.; Lee, K.S.; Lee, D.H.; Park, C.; Kimm, K.; Koo, S.K.; Jung, S.C. Structural and functional analyses of mutations of the human phenylalanine hydroxylase gene (2006), Clin. Chim. Acta, 365, 279-287.
[Pey 2006] Pey, A.L.; Martinez, A.; Charubala, R.; Maitland, D.J.; Teigen, K.; Calvo, A.; Pfleiderer, W.; Wood, J.M.; Schallreuter, K.U. Specific interaction of the diastereomers 7(R)- and 7(S)-tetrahydrobiopterin with phenylalanine hydroxylase: implications for understanding primapterinuria and vitiligo (2006), FASEB J., 20, 2130-2132.
[Han 2006] Han, A.Y.; Lee, A.Q.; Abu-Omar, M.M. EPR and UV-Vis studies of the nitric oxide adducts of bacterial phenylalanine hydroxylase: effects of cofactor and substrate on the iron environment (2006), Inorg. Chem., 45, 4277-4283.
[Teigen 2005] Teigen, K.; Jensen, V.R.; Martinez, A. The reaction mechanism of phenylalanine hydroxylase. - A question of coordination (2005), Pteridines, 16, 27-34.
[Li 2008] Li, J.; Fitzpatrick, P.F. Characterization of metal ligand mutants of phenylalanine hydroxylase: Insights into the plasticity of a 2-histidine-1-carboxylate triad (2008), Arch. Biochem. Biophys., 475, 164-168.
[Zurflueh 2008] Zurflueh, M.R.; Zschocke, J.; Lindner, M.; Feillet, F.; Chery, C.; Burlina, A.; Stevens, R.C.; Thoeny, B.; Blau, N. Molecular genetics of tetrahydrobiopterin-responsive phenylalanine hydroxylase deficiency (2008), Hum. Mutat., 29, 167-175.
[Loaiza 2008] Loaiza, A.; Armstrong, K.M.; Baker, B.M.; Abu-Omar, M.M. Kinetics of thermal unfolding of phenylalanine hydroxylase variants containing different metal cofactors (FeII, CoII, and ZnII) and their isokinetic relationship (2008), Inorg. Chem., 47, 4877-4883.
[Leiros 2007] Leiros, H.K.; Pey, A.L.; Innselset, M.; Moe, E.; Leiros, I.; Steen, I.H.; Martinez, A. Structure of phenylalanine hydroxylase from Colwellia psychrerythraea 34H, a monomeric cold active enzyme with local flexibility around the active site and high overall stability (2007), J. Biol. Chem., 282, 21973-21986.
[Okano 2007] Okano, Y.; Takatori, K.; Kudo, S.; Sakaguchi, T.; Asada, M.; Kajiwara, M.; Yamano, T. Effects of tetrahydrobiopterin and phenylalanine on in vivo human phenylalanine hydroxylase by phenylalanine breath test (2007), Mol. Genet. Metab., 92, 308-314.
[Nascimento 2008] Nascimento, C.; Leandro, J.; Tavares de Almeida, I.; Leandro, P. Modulation of the activity of newly synthesized human phenylalanine hydroxylase mutant proteins by low-molecular-weight compounds (2008), Protein J., 27, 392-400.
[Panay 2008] Panay, A.J.; Fitzpatrick, P.F. Kinetic isotope effects on aromatic and benzylic hydroxylation by Chromobacterium violaceum phenylalanine hydroxylase as probes of chemical mechanism and reactivity (2008), Biochemistry, 47, 11118-11124.
[Boonyapiwat 2008] Boonyapiwat, B.; Forbes, B.; Mitchell, S.; Steventon, G.B. Phenylalanine 4-monooxygenase and the S-oxidation of S-carboxymethyl-L-cysteine by human cytosolic fractions (2008), Drug Metabol. Drug Interact., 23, 261-282.
[Steventon 2009a] Steventon, G.B.; Mitchell, S.C. Phenylalanine 4-monooxygenase and the role of endobiotic metabolism enzymes in xenobiotic biotransformation (2009), Expert. Opin. Drug Metab. Toxicol., 5, 1213-1221.
[Pey 2009] Pey, A.L.; Martinez, A. Iron binding effects on the kinetic stability and unfolding energetics of a thermophilic phenylalanine hydroxylase from Chloroflexus aurantiacus (2009), J. Biol. Inorg. Chem., 14, 521-531.
[Kino 2009] Kino, K.; Hara, R.; Nozawa, A. Enhancement of L-tryptophan 5-hydroxylation activity by structure-based modification of L-phenylalanine 4-hydroxylase from Chromobacterium violaceum (2009), J. Biosci. Bioeng., 108, 184-189.
[Patel 2008] Patel, N.; Iliadou, C.; Boonyapiwat, B.; Barlow, D.; Forbes, B.; Mitchell, S.; Steventon, G. Enzyme kinetic and molecular modelling studies of sulphur-containing substrates of phenylalanine 4-monooxygenase (2008), J. Enzyme Inhib. Med. Chem., 23, 958-963.
[Lartey 2009] Lartey, F.M.; Austic, R.E. Phenylalanine hydroxylase activity and expression in chicks subjected to phenylalanine imbalance or phenylalanine toxicity (2009), Poult. Sci., 88, 774-783.
[Stojiljkovic 2009] Stojiljkovic, M.; Perez, B.; Desviat, L.R.; Aguado, C.; Ugarte, M.; Pavlovic, S. The missense p.S231F phenylalanine hydroxylase gene mutation causes complete loss of enzymatic activity in vitro (2009), Protein J., 28, 294-299.
[Kim 2012] Kim, H.L.; Park, M.B.; Kim, Y.; Yang, Y.G.; Lee, S.W.; Zhuang, N.; Lee, K.H.; Park, Y.S. Dictyostelium phenylalanine hydroxylase is activated by its substrate phenylalanine (2012), FEBS Lett., 586, 3596-3600.
[Flydal 2012] Flydal, M.I.; Chatfield, C.H.; Zheng, H.; Gunderson, F.F.; Aubi, O.; Cianciotto, N.P.; Martinez, A. Phenylalanine hydroxylase from Legionella pneumophila is a thermostable enzyme with a major functional role in pyomelanin synthesis (2012), PLoS ONE, 7, e46209.
[Carluccio 2013] Carluccio, C.; Fraternali, F.; Salvatore, F.; Fornili, A.; Zagari, A. Structural features of the regulatory ACT domain of phenylalanine hydroxylase (2013), PLoS ONE, 8, e79482.
[Roberts 2014] Roberts, K.M.; Khan, C.A.; Hinck, C.S.; Fitzpatrick, P.F. Activation of phenylalanine hydroxylase by phenylalanine does not require binding in the active site (2014), Biochemistry, 53, 7846-7853 .
[Zhang 2015] Zhang, S.; Hinck, A.P.; Fitzpatrick, P.F. The amino acid specificity for activation of phenylalanine hydroxylase matches the specificity for stabilization of regulatory domain dimers (2015), Biochemistry, 54, 5167-5174 .
[Hayakawa 2017] Hayakawa, D.; Yamaotsu, N.; Nakagome, I.; Ozawa, S.I.; Yoshida, T.; Hirono, S. In silico analyses of the effects of a point mutation and a pharmacological chaperone on the thermal fluctuation of phenylalanine hydroxylase (2017), Biophys. Chem., 228, 47-54 .
[Meisburger 2016] Meisburger, S.P.; Taylor, A.B.; Khan, C.A.; Zhang, S.; Fitzpatrick, P.F.; Ando, N. Domain movements upon activation of phenylalanine hydroxylase characterized by crystallography and chromatography-coupled small-angle X-ray scattering (2016), J. Am. Chem. Soc., 138, 6506-6516 .
[Zhang 2016] Zhang, S.; Fitzpatrick, P.F. Identification of the allosteric site for phenylalanine in rat phenylalanine hydroxylase (2016), J. Biol. Chem., 291, 7418-7425 .
[Chadha 2015] Chadha, N.; Tiwari, A.K.; Kumar, V.; Milton, M.D.; Mishra, A.K. In silico thermodynamics stability change analysis involved in BH4 responsive mutations in phenylalanine hydroxylase QM/MM and MD simulations analysis (2015), J. Biomol. Struct. Dyn., 33, 573-583 .
[Becher 2016] Becher, I.; Werner, T.; Doce, C.; Zaal, E.A.; Toegel, I.; Khan, C.A.; Rueger, A.; Muelbaier, M.; Salzer, E.; Berkers, C.R.; Fitzpatrick, P.F.; Bantscheff, M.; Savitski, M.M. Thermal profiling reveals phenylalanine hydroxylase as an off-target of panobinostat (2016), Nat. Chem. Biol., 12, 908-910 .
[Patel 2016] Patel, D.; Kopec, J.; Fitzpatrick, F.; McCorvie, T.J.; Yue, W.W. Structural basis for ligand-dependent dimerization of phenylalanine hydroxylase regulatory domain (2016), Sci. Rep., 6, 23748 .